Disease: Varicella
KEGG disease H00366
Also called: Chickenpox; Herpes zoster; Shingles
Category: Viral infectious disease

Varicella-zoster virus (VZV), also known as human herpes virus 3 (HHV-3), is a human pathogen of the Herpesviridae family that has a double-stranded linear DNA genome. Primary infection usually causes varicella (chickenpox) in children, after which the virus establishes latency in sensory neurons. Subsequent reactivation causes herpes zoster (shingles) in adults.

## Pathogens
Human herpesvirus 3

## Drugs
Dexamethasone sodium phosphate
Hydrocortisone
Acyclovir
Acyclovir sodium
Cortisone acetate
Famciclovir
Valacyclovir hydrochloride
Varicella-zoster immune globulin

## Classification
Human diseases in ICD-11 classification > 01 Certain infectious or parasitic diseases > Viral infections characterised by skin or mucous membrane lesions > Varicella zoster virus infections > 1E90  Varicella
Human diseases in ICD-11 classification > 01 Certain infectious or parasitic diseases > Viral infections characterised by skin or mucous membrane lesions > Varicella zoster virus infections > 1E91  Zoster
Genome-based classification of infectious diseases > Viral infections > Infections caused by dsDNA viruses
Infectious diseases by law in Japan [br08406.html]

## Cross-references
ICD-11: 1E90 1E91
MeSH: D002644 D006562
MedlinePlus: 001592

## References
Chisholm C and Lopez L. Cutaneous infections caused by Herpesviridae: a review. Arch Pathol Lab Med 135:1357-62 (2011) doi:10.5858/arpa.2010-0156-RS
Quinlivan M and Breuer J. Molecular and therapeutic aspects of varicella-zoster virus infection. Expert Rev Mol Med 7:1-24 (2005) doi:10.1017/S146239940500966X
Harper DR et al. Molecular biology of varicella-zoster virus. A review prepared for the UK Advisory Group on Chickenpox. J Infect 36 Suppl 1:1-10 (1998) PMID:9514102
Gilden D et al. Review: The neurobiology of varicella zoster virus infection. Neuropathol Appl Neurobiol 37:441-63 (2011) doi:10.1111/j.1365-2990.2011.01167.x
